Gold Sodium Thiosulfate
Homo sapiens, Comparative Toxicogenomics Database, MeSH D012971

Gold Sodium Thiosulfate results in increased expression of protein:
- CD40 (PMID 25458486)
- CXCL8 (PMID 26456670)

Gold Sodium Thiosulfate results in increased secretion of protein:
- CXCL8, IL6 (PMID 25458486)

Gold Sodium Thiosulfate binds to protein:
- ALB (PMID 16791640)

Interactions in context:
- Poly I-C affects the reaction [Gold Sodium Thiosulfate results in increased secretion of CXCL8 protein] (PMID 25458486)
- TLR3 protein affects the reaction [Gold Sodium Thiosulfate results in increased secretion of CXCL8 protein] (PMID 25458486)

Effects on cell and tissue processes:
- Gold Sodium Thiosulfate results in decreased cell population proliferation, in Monocytes, Cell Line, Tumor (PMID 25458486)
- Gold Sodium Thiosulfate results in decreased cell population proliferation, in Blood, Cells, Cultured (PMID 25458486)
- Gold Sodium Thiosulfate results in decreased cell population proliferation, in Monocytes, Dendritic Cells, Cells, Cultured (PMID 25458486)
- Gold Sodium Thiosulfate results in increased positive regulation of innate immune response, in Foreskin, Keratinocytes, Cells, Cultured (PMID 26456670)
- Gold Sodium Thiosulfate results in increased positive regulation of innate immune response, in Skin, Keratinocytes, Cell Line (PMID 26456670)
